EC 2.3.1.215: anthocyanidin 3-O-glucoside 6''-O-acyltransferase (BRENDA)
Reaction: 4-hydroxycinnamoyl-CoA + an anthocyanidin 3-O-beta-D-glucoside = CoA + an anthocyanidin 3-O-[6-O-(4-hydroxycinnamoyl)-beta-D-glucoside]
Class: Transferases > Acyltransferases > Transferring groups other than aminoacyl groups
Synonyms: 3AT, anthocyanidin 3-O-glucoside 6''-O-acyltransferase, anthocyanin 3-aromatic acyltransferase, hydroxycinnamoyl-CoA: anthocyanin 3-0-glucoside-6'-0-acyltransferase, hydroxycinnamoyl-CoA:anthocyanin 3-O-glucoside-6''-O-hydroxycinnamoyltransferase, Ih3AT1, Ih3AT2, VIT_03s0017g00870
KEGG pathways: Anthocyanin biosynthesis; Biosynthesis of secondary metabolites
MetaCyc pathways: anthocyanidin acylglucoside and acylsambubioside biosynthesis; anthocyanidin modification (Arabidopsis); pelargonidin conjugates biosynthesis; salvianin biosynthesis; shisonin biosynthesis; superpathway of anthocyanin biosynthesis (from cyanidin and cyanidin 3-O-glucoside)

Protein:
- isoforms Ih3AT1, Ih3AT2; Iris x hollandica [Yoshihara 2006]
- red form; Perilla frutescens [Fujiwara 1998]
- Q9MBC1 (red form, no expression in the green form, gene PfAT208); Perilla frutescens [Yonekura-Sakakibara 2000]
- VitviT2T_004143 (D7TU67); Vitis vinifera [Rinaldo 2015]

Natural substrates and products:
- lower Km values for anthocyanidin 3-O-beta-D-glucoside than 3,5-O-beta-D-diglucoside may indicate that acylation of cyanidin 3-O-beta-D-glucoside precedes 5-O-glucosylation in vivo; Perilla frutescens [Fujiwara 1998]
- 4-hydroxycinnamoyl-CoA + cyanidin 3-O-beta-D-glucoside -> CoA + ?; Perilla frutescens [Fujiwara 1998]
- 4-hydroxycinnamoyl-CoA + delphinidin 3-O-beta-D-glucoside -> CoA + ?; Perilla frutescens [Fujiwara 1998]
- 4-hydroxycinnamoyl-CoA + pelargonidin 3-O-beta-D-glucoside -> CoA + ?; Perilla frutescens [Fujiwara 1998]
- caffeoyl-CoA + cyanidin 3-O-beta-D-glucoside -> CoA + ?; Perilla frutescens [Fujiwara 1998]
- caffeoyl-CoA + delphinidin 3-O-beta-D-glucoside -> CoA + ?; Perilla frutescens [Fujiwara 1998]
- caffeoyl-CoA + pelargonidin 3-O-beta-D-glucoside -> CoA + ?; Perilla frutescens [Fujiwara 1998]

Substrates and products:
- no substrate: cyanidin 3-rutinoside; Vitis vinifera [Rinaldo 2015]
- no substrate: delphinidin 3-glucoside, dephinidin 3-rhamnosylglucoside; Iris x hollandica [Yoshihara 2006]
- the enzyme catalyzes the transfer of the 4-coumaric and caffeic acids from their CoA esters to the 3-glucosyl moiety of delphinidin, cyanidin and pelargonidin 3-glucoside. Anthocyanidin 3,5-diglucosides are also good substrates, while cyanidin 3-rutinoside is a poor substrate. Malonyl-CoA is not used by the enzyme as an acyl-donor; Perilla frutescens [Fujiwara 1998]
- the recombinant perilla 3AT protein has a broad substrate specificity for anthocyanins and recognizes anthocyanidin 3-glucosides, anthocyanidin 3,5-diglucosides and cyanidin 3-glucoside. Caffeoyl-CoA is preferred before 4-hydroxycinnamoyl-CoA. No activity with malonyl-CoA; Perilla frutescens [Yonekura-Sakakibara 2000]
- 4-hydroxycinnamoyl-CoA + cyanidin 3,5-O-beta-D-diglucoside -> CoA + cyanidin 3-O-[6-O-(4-hydroxycinnamoyl)-beta-D-glucosyl]-5-O-beta-D-glucoside; Perilla frutescens [Yonekura-Sakakibara 2000]
- 4-hydroxycinnamoyl-CoA + cyanidin 3-O-beta-D-glucoside -> CoA + cyanidin 3-O-[6-O-(4-hydroxycinnamoyl)-beta-D-glucoside]; Perilla frutescens [Yonekura-Sakakibara 2000]
- 4-hydroxycinnamoyl-CoA + delphinidin 3,5-O-beta-D-diglucoside -> CoA + delphinidin 3-O-(4-coumaroyl)-beta-D-glucoside-5-O-beta-D-glucoside; Perilla frutescens [Yonekura-Sakakibara 2000]
- 4-hydroxycinnamoyl-CoA + delphinidin 3-O-beta-D-glucoside -> CoA + delphinidin 3-O-[6-O-(4-hydroxycinnamoyl)-beta-D-glucoside]; Perilla frutescens [Yonekura-Sakakibara 2000]
- 4-hydroxycinnamoyl-CoA + pelargonidin 3,5-O-beta-D-diglucoside -> CoA + pelargonidin 3-O-[6-O-(4-hydroxycinnamoyl)-beta-D-glucosyl]-5-O-beta-D-glucoside; Perilla frutescens [Yonekura-Sakakibara 2000]
- 4-hydroxycinnamoyl-CoA + pelargonidin 3-O-beta-D-glucoside -> CoA + pelargonidin 3-O-[6-O-(4-hydroxycinnamoyl)-beta-D-glucoside]; Perilla frutescens [Yonekura-Sakakibara 2000]
- anthocyanidin 3-rhamnosylglucoside-5-glucoside + p-coumaroyl-CoA -> CoA + anthocyanidin 3-(p-coumaroyl)rhamnosylglucoside-5-glucoside; Iris x hollandica [Yoshihara 2006]
- caffeoyl-CoA + cyanidin 3,5-O-beta-D-diglucoside -> CoA + cyanidin 3-O-[6-O-caffeoyl-beta-D-glucosyl]-5-O-beta-D-glucoside; Perilla frutescens [Yonekura-Sakakibara 2000]
- caffeoyl-CoA + cyanidin 3-O-beta-D-glucoside -> CoA + cyanidin 3-O-[6-O-caffeoyl-beta-D-glucoside]; Perilla frutescens [Yonekura-Sakakibara 2000]
- caffeoyl-CoA + delphinidin 3,5-O-beta-D-diglucoside -> CoA + delphinidin 3,5-O-[6-O-caffeoyl-beta-D-diglucoside]; Perilla frutescens [Yonekura-Sakakibara 2000]
- caffeoyl-CoA + delphinidin 3-O-beta-D-glucoside -> CoA + delphinidin 3-O-[6-O-caffeoyl-beta-D-glucoside]; Perilla frutescens [Yonekura-Sakakibara 2000]
- caffeoyl-CoA + pelargonidin 3,5-O-beta-D-diglucoside -> CoA + pelargonidin 3-O-[6-O-caffeoyl-beta-D-glucoside]-5-O-beta-D-glucoside; Perilla frutescens [Yonekura-Sakakibara 2000]
- caffeoyl-CoA + pelargonidin 3-O-beta-D-glucoside -> CoA + pelargonidin 3-O-[6-O-caffeoyl-beta-D-glucoside]; Perilla frutescens [Yonekura-Sakakibara 2000]
- cyanidin 3-O,5-O-beta-D-diglucoside + acetyl-CoA -> CoA + cyanidin-3-O-(6-O-acetyl)-beta-D-glucosyl-5-O-beta-D-glucoside; Vitis vinifera [Rinaldo 2015]
- cyanidin 3-O-beta-D-glucoside + acetyl-CoA -> CoA + cyanidin 3-O-(6-O-acetyl)-beta-D-glucoside; Vitis vinifera [Rinaldo 2015]
- delphinidin 3-O-beta-D-glucoside + acetyl-CoA -> CoA + delphinidin 3-O-(6-O-acetyl)-beta-D-glucoside; Vitis vinifera [Rinaldo 2015]
- delphinidin 3-rhamnosylglucoside-5-glucoside + p-coumaroyl-CoA -> CoA + delphinidin 3-(p-coumaroyl)rhamnosylglucoside-5-glucoside; Iris x hollandica [Yoshihara 2006]
- malvidin 3-O-beta-D-glucoside + acetyl-CoA -> CoA + malvidin 3-O-(6-O-acetyl)-beta-D-glucoside; Vitis vinifera [Rinaldo 2015]
- malvidin 3-O-beta-D-glucoside + caffeoyl-CoA -> CoA + malvidin 3-O-(6-O-caffeoyl)-beta-D-glucoside; Vitis vinifera [Rinaldo 2015]
- malvidin 3-O-beta-D-glucoside + coumaroyl-CoA -> CoA + malvidin 3-O-(6-O-coumaroyl)-beta-D-glucoside; Vitis vinifera [Rinaldo 2015]
- malvidin 3-O-beta-D-glucoside + malonyl-CoA -> CoA + malvidin 3-O-(6-O-malonyl)-beta-D-glucoside; Vitis vinifera [Rinaldo 2015]
- malvidin 3-rhamnosylglucoside-5-glucoside + p-coumaroyl-CoA -> CoA + malvidin 3-(p-coumaroyl)rhamnosylglucoside-5-glucoside; Iris x hollandica [Yoshihara 2006]
- peonidin 3-O-beta-D-glucoside + acetyl-CoA -> CoA + peonidin 3-O-(6-O-acetyl)-beta-D-glucoside; Vitis vinifera [Rinaldo 2015]
- petunidin 3-rhamnosylglucoside-5-glucoside + p-coumaroyl-CoA -> CoA + petunidin 3-(p-coumaroyl)rhamnosylglucoside-5-glucoside; Iris x hollandica [Yoshihara 2006]

Inhibitors (-):
- diethyl dicarbonate; Perilla frutescens [Yonekura-Sakakibara 2000]
- N-ethylmaleimide; Perilla frutescens [Yonekura-Sakakibara 2000]

KM:
- 0.0012 mM for coumaroyl-CoA (pH 6.5, 30°C); Vitis vinifera [Rinaldo 2015]
- 0.0041 mM for caffeoyl-CoA (pH 6.5, 30°C); Vitis vinifera [Rinaldo 2015]
- 0.0169 mM for acetyl-CoA (pH 6.5, 30°C); Vitis vinifera [Rinaldo 2015]
- 0.064 mM for cyanidin 3-O,5-O-beta-D-diglucoside (pH 6.5, 30°C); Vitis vinifera [Rinaldo 2015]
- 0.079 mM for peonidin 3-O-beta-D-glucoside (pH 6.5, 30°C); Vitis vinifera [Rinaldo 2015]
- 0.098 mM for malvidin 3-O-beta-D-glucoside (pH 6.5, 30°C); Vitis vinifera [Rinaldo 2015]
- 0.506 mM for cyanidin 3-O-beta-D-glucoside (pH 6.5, 30°C); Vitis vinifera [Rinaldo 2015]
- 0.588 mM for malonyl-CoA (pH 6.5, 30°C); Vitis vinifera [Rinaldo 2015]
- 0.765 mM for delphinidin 3-O-beta-D-glucoside (pH 6.5, 30°C); Vitis vinifera [Rinaldo 2015]

kcat:
- 0.13 s-1 for coumaroyl-CoA (pH 6.5, 30°C); Vitis vinifera [Rinaldo 2015]
- 0.18 s-1 for cyanidin 3-O,5-O-beta-D-diglucoside (pH 6.5, 30°C); Vitis vinifera [Rinaldo 2015]
- 0.29 s-1 for caffeoyl-CoA (pH 6.5, 30°C); Vitis vinifera [Rinaldo 2015]
- 0.92 s-1 for malonyl-CoA (pH 6.5, 30°C); Vitis vinifera [Rinaldo 2015]
- 1.11 s-1 for acetyl-CoA (pH 6.5, 30°C); Vitis vinifera [Rinaldo 2015]
- 13.92 s-1 for malvidin 3-O-beta-D-glucoside (pH 6.5, 30°C); Vitis vinifera [Rinaldo 2015]
- 14.2 s-1 for peonidin 3-O-beta-D-glucoside (pH 6.5, 30°C); Vitis vinifera [Rinaldo 2015]
- 67.89 s-1 for delphinidin 3-O-beta-D-glucoside (pH 6.5, 30°C); Vitis vinifera [Rinaldo 2015]
- 77 s-1 for cyanidin 3-O-beta-D-glucoside (pH 6.5, 30°C); Vitis vinifera [Rinaldo 2015]

kcat/KM:
- 1.6 mM-1 s-1 for malonyl-CoA (pH 6.5, 30°C); Vitis vinifera [Rinaldo 2015]
- 100 mM-1 s-1 for coumaroyl-CoA (pH 6.5, 30°C); Vitis vinifera [Rinaldo 2015]
- 150 mM-1 s-1 for cyanidin 3-O-beta-D-glucoside (pH 6.5, 30°C); Vitis vinifera [Rinaldo 2015]
- 150 mM-1 s-1 for malvidin 3-O-beta-D-glucoside (pH 6.5, 30°C); Vitis vinifera [Rinaldo 2015]
- 180 mM-1 s-1 for peonidin 3-O-beta-D-glucoside (pH 6.5, 30°C); Vitis vinifera [Rinaldo 2015]
- 3 mM-1 s-1 for cyanidin 3-O,5-O-beta-D-diglucoside (pH 6.5, 30°C); Vitis vinifera [Rinaldo 2015]
- 70 mM-1 s-1 for caffeoyl-CoA (pH 6.5, 30°C); Vitis vinifera [Rinaldo 2015]
- 80 mM-1 s-1 for acetyl-CoA (pH 6.5, 30°C); Vitis vinifera [Rinaldo 2015]
- 90 mM-1 s-1 for delphinidin 3-O-beta-D-glucoside (pH 6.5, 30°C); Vitis vinifera [Rinaldo 2015]

Specific activity:
- 0.5 µmol/min/mg (substrate malvidin 3-rhamnosylglucoside-5-glucoside, pH 6.5, 35°C); Iris x hollandica [Yoshihara 2006]
- 1.54 µmol/min/mg (substrate petunidin 3-rhamnosylglucoside-5-glucoside, pH 6.5, 35°C); Iris x hollandica [Yoshihara 2006]
- 1.74 µmol/min/mg (substrate delphinidin 3-rhamnosylglucoside-5-glucoside, pH 6.5, 35°C); Iris x hollandica [Yoshihara 2006]

Function:
- red leaves accumulate cyanidin 3-(6-O-4-coumaroyl-beta-D-glucoside)-5-(6-O-malonyl-beta-D-glucoside); Perilla frutescens [Fujiwara 1998]
- physiological function (constitutive expression of 3AT in tobacco results in the production of acylated anthocyanins); Vitis vinifera [Rinaldo 2015]

Expression:
- transcription factor MYBA is a positive regulator of the later stages of anthocyanin synthesis, modification, and transport in cv Shiraz. Anthocyanidin 3-O-glucoside 6''-O-acyltransferase is upregulated by MYBA; Vitis vinifera [Rinaldo 2015]

Source tissue:
- no expression in leaf; Iris x hollandica [Yoshihara 2006]
- flower (expression in flower buds and fully opened flowers); Iris x hollandica [Yoshihara 2006]
- leaf (PfAT208 transcript accumulation in the young leaves of the red, not of the green, form of perilla, overview); Perilla frutescens [Yonekura-Sakakibara 2000]
- leaf (from the red form); Perilla frutescens [Fujiwara 1998]

Variants:
- protein sequence changes and gene expression patterns of 3AT correlate with the absence of acylated anthocyanins in cv Pinot Noir and pale-fruited cv Cabernet Sauvignon mutants; Vitis vinifera [Rinaldo 2015]

Subunits:
- x * 47706, isoform Ih3AT1, x * 47760, isoform Ih3AT2, calculated, x * 50000, both isoforms, SDS-PAGE; Iris x hollandica [Yoshihara 2006]
- x * 50000; Perilla frutescens [Fujiwara 1998]

Molecular weight:
- 47706 Da (x * 47706, isoform Ih3AT1, x * 47760, isoform Ih3AT2, calculated, x * 50000, both isoforms, SDS-PAGE); Iris x hollandica [Yoshihara 2006]
- 47760 Da (x * 47706, isoform Ih3AT1, x * 47760, isoform Ih3AT2, calculated, x * 50000, both isoforms, SDS-PAGE); Iris x hollandica [Yoshihara 2006]
- 50000 Da (x * 47706, isoform Ih3AT1, x * 47760, isoform Ih3AT2, calculated, x * 50000, both isoforms, SDS-PAGE); Iris x hollandica [Yoshihara 2006]
- 50000 Da (x * 50000); Perilla frutescens [Fujiwara 1998]

pI:
- 5.3; Perilla frutescens [Fujiwara 1998]
- 6.61 (both isoform Ih3AT1 and Ih3AT2, calculated); Iris x hollandica [Yoshihara 2006]

Cloning:
- expression in Escherichia coli; Vitis vinifera [Rinaldo 2015]
- gene PfAT208, DNA and amino acid sequence determination and analysis, sequence ccomparison, expression in Escherichia coli as fusion protein with beta-galactosidase; Perilla frutescens [Yonekura-Sakakibara 2000]

Names used:
- 3AT; Perilla frutescens, Vitis vinifera [Fujiwara 1998, Yonekura-Sakakibara 2000, Rinaldo 2015]
- anthocyanidin 3-O-glucoside 6''-O-acyltransferase; Vitis vinifera [Rinaldo 2015]
- anthocyanin 3-aromatic acyltransferase; Perilla frutescens [Fujiwara 1998]
- hydroxycinnamoyl-CoA: anthocyanin 3-0-glucoside-6"-0-acyltransferase; Perilla frutescens [Yonekura-Sakakibara 2000]
- hydroxycinnamoyl-CoA:anthocyanin 3-O-glucoside-6''-O-hydroxycinnamoyltransferase; Perilla frutescens [Fujiwara 1998]
- Ih3AT1; Iris x hollandica [Yoshihara 2006]
- Ih3AT2; Iris x hollandica [Yoshihara 2006]
- VIT_03s0017g00870; Vitis vinifera [Rinaldo 2015]

References:
[Yoshihara 2006] Yoshihara, N.; Imayama, T.; Matsuo, Y.; Fukuchi-Mizutani, M.; Tanaka, Y.; Ino, I.; Yabuya, T. Characterization of cDNA clones encoding anthocyanin 3-p-coumaroyltransferase from Iris hollandica (2006), Plant Sci., 171, 632-639.
[Fujiwara 1998] Fujiwara, H.; Tanaka, Y.; Fukui, Y.; Ashikari, T.; Yamaguchi, M.; Kusumi, T. Purification and characterization of anthocyanin 3-aromatic acyltransferase from Perilla frutescens (1998), Plant Sci., 137, 87-94.
[Yonekura-Sakakibara 2000] Yonekura-Sakakibara, K.; Tanaka, Y.; Fukuchi-Mizutani, M.; Fujiwara, H.; Fukui, Y.; Ashikari, T.; Murakami, Y.; Yamaguchi, M.; Kusumi, T. Molecular and biochemical characterization of a novel hydroxycinnamoyl-CoA:anthocyanin 3-O-glucoside-6-O-acyltransferase from Perilla frutescens (2000), Plant Cell Physiol., 41, 495-502.
[Rinaldo 2015] Rinaldo, A.R.; Cavallini, E.; Jia, Y.; Moss, S.M.; McDavid, D.A.; Hooper, L.C.; Robinson, S.P.; Tornielli, G.B.; Zenoni, S.; Ford, C.M.; Boss, P.K.; Walker, A.R. A grapevine anthocyanin acyltransferase, transcriptionally regulated by VvMYBA, can produce most acylated anthocyanins present in grape skins (2015), Plant Physiol., 169, 1897-1916.